Data on one enzyme class from the literature (BRENDA)
Reaction: isolithocholate + NADP+ = 3-oxo-5beta-cholan-24-oate + NADPH + H+
Natural substrates and products in [Ruminococcus] gnavus: 12alpha-hydroxy-3-oxo-5beta-cholan-24-oic acid + NADPH + H+ -> 3beta,12alpha-dihydroxy-5beta-cholan-24-oic acid + NADP+ [Devlin 2015]; 3beta,12alpha-dihydroxy-5beta-cholan-24-oic acid + NADP+ -> 12alpha-hydroxy-3-oxo-5beta-cholan-24-oic acid + NADPH + H+ [Devlin 2015]
Cofactors in [Ruminococcus] gnavus: NADPH [Devlin 2015]
KM in [Ruminococcus] gnavus: 0.056 mM for 12alpha-Hydroxy-3-oxo-5beta-cholan-24-oic acid (pH 7.0, 37°C) [Devlin 2015]
kcat in [Ruminococcus] gnavus: 157.2 s-1 for 12alpha-Hydroxy-3-oxo-5beta-cholan-24-oic acid (pH 7.0, 37°C) [Devlin 2015]
Function in [Ruminococcus] gnavus: metabolism (the enzyme is involved in the biosynthetic pathway for the second most abundant class in the gut, 3beta-hydroxy(iso)bile acids) [Devlin 2015]; physiological function (the iso-bile acid pathway detoxifies deoxycholic acid and thus favors the growth of the keystone genus Bacteroides) [Devlin 2015]
pH optimum in [Ruminococcus] gnavus: 7 (assay at) [Devlin 2015]
Temperature optimum in [Ruminococcus] gnavus: 37 °C (assay at) [Devlin 2015]
Cloning in [Ruminococcus] gnavus: gene Rumgna_00694, DNA and amino acid sequence determination and analysis, encoded in a three-gene cluster that does not include any additional putative bile acid-metabolic genes, recombinant overvexpression in Escherichia coli [Devlin 2015]
Natural substrates and products in Ruminococcus sp.: 3,7,12-trioxo-5beta-cholan-24-oic acid + NADPH + H+ -> 3beta-hydroxy-7,12-dioxo-5beta-cholan-24-oic acid + NADP+ [Chen 2012]
Cofactors in Ruminococcus sp.: NADPH [Chen 2012]
Function in Ruminococcus sp.: metabolism (the organism also possesses 3beta-hyoxysteroid dehydrogenase activity that is active with the same substrate as the 3beta-hyoxysteroid dehydrogenase but is specific for 7beta-hydroxy groups, overview) [Chen 2012]
Localisation in Ruminococcus sp.: cytosol [Chen 2012]
Source tissue in Ruminococcus sp.: cell suspension culture [Chen 2012]
pH optimum in Ruminococcus sp.: 6.3 (assay at) [Chen 2012]
Temperature optimum in Ruminococcus sp.: 37 °C (assay at) [Chen 2012]
Purification in Ruminococcus sp.: native enzyme partially, separation from 7beta-hydroxysteroid dehydrogenase, EC 1.1.1.201, by hydrophobic interaction chromatography [Chen 2012]
Natural substrates and products in [Ruminococcus] gnavus ATCC 29149: 12alpha-hydroxy-3-oxo-5beta-cholan-24-oic acid + NADPH + H+ -> 3beta,12alpha-dihydroxy-5beta-cholan-24-oic acid + NADP+ [Devlin 2015]; 3beta,12alpha-dihydroxy-5beta-cholan-24-oic acid + NADP+ -> 12alpha-hydroxy-3-oxo-5beta-cholan-24-oic acid + NADPH + H+ [Devlin 2015]
Natural substrates and products in Ruminococcus sp. PO1-3: 3,7,12-trioxo-5beta-cholan-24-oic acid + NADPH + H+ -> 3beta-hydroxy-7,12-dioxo-5beta-cholan-24-oic acid + NADP+ [Chen 2012]

Enzyme: EC 1.1.1.393: 3beta-hydroxycholanate 3-dehydrogenase (NADP+).
Class: Oxidoreductases > Acting on the CH-OH group of donors > With NAD+ or NADP+ as acceptor
Synonyms: 3beta-HSDH, 3beta-hydroxysteroid dehydrogenase, 3beta-hyoxysteroid dehydrogenase
MetaCyc pathways: bile acids 3-O-epimerization; iso-bile acids biosynthesis II
Protein in [Ruminococcus] gnavus: RUMGNA_00694 (A7AZH2) (gene RUMGNA_00694) [Devlin 2015]
Names used in [Ruminococcus] gnavus: 3beta-HSDH [Devlin 2015]
Protein in Ruminococcus sp.: isolated from human intestine [Chen 2012]
Names used in Ruminococcus sp.: 3beta-hyoxysteroid dehydrogenase [Chen 2012]
Protein in [Ruminococcus] gnavus ATCC 29149: RUMGNA_00694 (A7AZH2) (gene RUMGNA_00694) [Devlin 2015]
Protein in Ruminococcus sp. PO1-3: isolated from human intestine [Chen 2012]

References:
[Chen 2012] Chen, M.; Drury, J.E.; Christianson, D.W.; Penning, T.M. Conversion of human steroid 5beta-reductase (AKR1D1) into 3beta-hydroxysteroid dehydrogenase by single point mutation E120H: example of perfect enzyme engineering (2012), J. Biol. Chem., 287, 16609-16622.
[Devlin 2015] Devlin, A.; Fischbach, M. A biosynthetic pathway for a prominent class of microbiota-derived bile acids (2015), Nat. Chem. Biol., 11, 685-690.